Pathway figure: Oxidative stress in tumor cells mediates anoikis resistance through the focal adhesion signaling pathway
Paper: Mechanisms Involved in Focal Adhesion Signaling Regulating Tumor Anoikis Resistance. Bin Liu, et al. Cancer Sci. 2025 Oct;116(10). PMC12485891, F2
Text mining of the figure suggests these Homo sapiens genes: EGFR, IQGAP1, SRC, ZNF32, ANGPTL4

Caption: Oxidative stress in tumor cells mediates anoikis resistance through the focal adhesion signaling pathway. Rac‐1 binds to integrin, and the generated ROS activates Src through redox mediation. Src trans‐phosphorylates the tyrosine 845 site of EGFR, thereby activating the downstream signaling pathways of ERK and Akt, ultimately leading to the degradation of the pro‐apoptotic protein Bim and promoting resistance to anoikis. ANGPTL4 binds to integrins β1 and β5, stimulates NADPH to produce O2 −, activates downstream pro‐survival signaling pathways such as FAK/Src/PI3K‐Akt/ERK, and promotes tumor cell resistance to anoikis. HBV up‐regulation of IQGAP1, through Rac1‐dependent accumulation of ROS and activation of Src/FAK signaling, promotes cancer cell anoikis resistance, migration, and invasion
